Dnah5 (MGI:MGI:107718)
GO-CAM causal activity model. Organism: Mus musculus.

Annotated activities:
- Dnah5 has microtubule motor activity [mutant phenotype: PMID 11912187]
- Dnah5 acts causally upstream of or within heart development [mutant phenotype: PMID 25807483]
- Dnah5 acts causally upstream of or within lateral ventricle development (occurs in brain) [mutant phenotype: PMID 11912187]
- Dnah5 acts causally upstream of or within cilium movement [mutant phenotype: PMID 11912187]
- Dnah5 acts causally upstream of or within determination of left/right symmetry [mutant phenotype: PMID 25807483]
- Dnah5 acts causally upstream of or within determination of left/right symmetry (occurs in stomach) [mutant phenotype: PMID 11912187]
- Dnah5 acts causally upstream of or within determination of left/right symmetry (occurs in heart) [mutant phenotype: PMID 11912187]
- Dnah5 acts causally upstream of or within determination of left/right symmetry (occurs in spleen) [mutant phenotype: PMID 11912187]
- Dnah5 has protein binding; input Dnai1 [physical interaction: PMID 29916806]
- Dnah5 has protein binding; input Dnai2 [physical interaction: PMID 29916806]
- Dnah5 has protein binding; input Fkbp8 [physical interaction: PMID 29916806]
Other statements:
- Dnah5 (located in 9+2 motile cilium (part of ependymal cell; part of lateral ventricle)) [direct assay: PMID 23525783]
- Dnah5 (located in 9+2 motile cilium (part of trachea epithelium; part of multiciliated epithelial cell)) [direct assay: PMID 23525783]
- Dnah5 (located in axoneme (part of multiciliated epithelial cell; part of 9+2 motile cilium; part of trachea epithelium)) [direct assay: PMID 33347437]
- Dnah5 (located in axoneme (part of node; part of 9+0 motile cilium)) [direct assay: PMID 33347437]
- Dnah5 (located in axoneme (part of respiratory tract epithelium)) [direct assay: PMID 25192045]
- Dnah5 (located in axoneme (part of trachea epithelium)) [direct assay: PMID 23849778]
- Dnah5 (located in axoneme) [direct assay: PMID 29916806]
- Dnah5 (located in cytoplasm) [sequence orthology: PMID 29916806]
- Dnah5 (part of axonemal dynein complex) [mutant phenotype: PMID 11912187]